Pathway: dTTP biosynthesis
Organism: Sinorhizobium fredii (strain NBRC 101917 / NGR234)

Class: Pyrimidine metabolism

Member: Thymidylate synthase, gene thyA (NGR_c20540), UniProt C3MEE8, EC 2.1.1.45
  dUMP + (6R)-5,10-methylene-5,6,7,8-tetrahydrofolate = 7,8-dihydrofolate + dTMP [RHEA:12104]
  Location: Cytoplasm
  Function: Catalyzes the reductive methylation of 2'-deoxyuridine-5'-monophosphate (dUMP) to 2'-deoxythymidine-5'-monophosphate (dTMP) while utilizing 5,10-methylenetetrahydrofolate (mTHF) as the methyl donor and reductant in the reaction, yielding dihydrofolate (DHF) as a by-product. This enzymatic reaction provides an intracellular de novo source of dTMP, an essential precursor for DNA biosynthesis.
  Evidence for the pathway: by sequence model
